IRF9 (interferon regulatory factor 9)
Homo sapiens, PhosphoSitePlus regulatory sites

Protein type: DNA-binding; Transcription factor
UniProt: Q00978

Modified sites with a known effect (2):
- S252 phosphorylation: AEPSGSEsSMEQVLF | process: transcription, altered | PMID 36662450
- S253 phosphorylation: EPSGSESsMEQVLFP | process: transcription, altered | PMID 36662450
